Candidate Homo sapiens genes, from OCR of the figure and alias matching: CD44, GCLM, GCLC, FAS, TXN, SOD1, SOD2, IDH1, PRODH, IDH2

Caption: Summary of ROS modulation during ECM detachment. As shown in the upper left panel, it has been revealed in detached, nontransformed cells that glucose uptake via GLUT1 is diminished during ECM detachment. This deficiency in glucose uptake leads to a low level of glucose 6-phosphate (G6P) and limited flux through the pentose phosphate pathway (PPP). Subsequently, the diminished PPP flux causes a decrease in NADPH leading to an increase in ROS levels, ultimately resulting in cell death. Upon expression of the oncogene ERBB2 in these cells, defective glucose uptake is restored, leading to abundant glucose 6-phosphate production, rescue of PPP flux, and subsequent NADPH generation to fortify ROS defenses. Continuing in the upper left panel, it has been shown that when the PPP is antagonized during ECM detachment, AMPK activation blocks cell death by maintaining NADPH levels through fatty acid oxidation-induced NADPH production and by inhibiting NADPH consumption during fatty-acid synthesis (FAS) (via antagonizing ACC1 and ACC2). Progressing to the upper right panel, it has been discovered that synthesis of GSH, driven by the glutamate cysteine ligase modifier (GCLM), is necessary for primary tumor formation. Loss of GCLM prevented a tumor's ability to drive the metastatic cascade, where survival in the absence of ECM attachment is imperative. These data indicate that at the later stages of the metastatic cascade, GSH becomes dispensable due to compensation from alternative antioxidant pathways. Indeed, thioredoxin (TXN) levels were increased when GSH synthesis was blocked. Combinatorial inhibition of TXN and GSH leads to a synergistic block on cancer cell survival, leading to their ultimate death both in vitro and in vivo. Other studies have discovered that high doses of vitamin C, which has well-documented antioxidant activity, can lead to an elevation in intracellular ROS levels in cells with activating mutations in K-Ras or B-Raf. The increase in ROS is first initiated by cellular uptake of oxidized vitamin C (dehydroascorbate (DHA)) via the glucose transporter, GLUT1. This uptake of DHA leads to a significant increase in ROS levels as intracellular DHA is reduced back to vitamin C at the expense of GSH. Additional studies have explored the role of catalase, SOD1, and SOD2 in mitigating ROS levels to enhance the survival of ECM-detached cells. It was discovered that antagonizing catalase or SOD2 did not impact the viability of ECM-attached cells but specifically compromised the survival of ECM-detached cells. Expanding upon this further, antagonizing catalase or SOD2 attenuated tumor burden in the lungs of immunocompromised mice following tail vein injection. Additional studies demonstrated that SOD2 expression is elevated in human breast cancer metastases compared with primary tumors, a finding consistent with a role for SOD2 in facilitating the survival of ECM-detached cancer cells. Finally, proceeding to the middle panel, it was recently discovered that ECM-detached lung carcinoma cells utilized IDH1 to reductively decarboxylate glutamine to citrate in the cytosol. The newly derived citrate subsequently enters the mitochondria via the citrate transporter protein (CTP) where it participates in oxidative metabolism. The activity of mitochondrion-located IDH2 functions to synthesize NADPH and neutralize mitochondrial ROS in a fashion that promotes survival. Other research has found that proline catabolism via proline dehydrogenase (Prodh) supports growth of breast cancer cells grown in 3D culture but not in 2D culture. The breakdown of proline by Prodh supports mitochondrial ATP production by feeding electrons, in the form of FADH2, into the electron transport chain to ultimately balance redox homeostasis in favor of metastasis formation. Finally, the particular contributions of serine and glycine metabolism to balancing redox homeostasis during ECM detachment remain an interesting topic for future exploration.
Paper: Mechanisms of redox metabolism and cancer cell survival during extracellular matrix detachment. Mark A. Hawk, et al. J Biol Chem. 2018 May 18;293(20):7531-7537. PMC5961063, F1
Pathway figure: Summary of ROS modulation during ECM detachment
